Brap (MGI:MGI:1919649)
Organism: Mus musculus
Type: Gene Ontology causal activity model

Annotated activities:
- Brap acts causally upstream of or within MAPK cascade [GO_REF:0000008]
- Brap acts causally upstream of or within Ras protein signal transduction [GO_REF:0000008]
- Brap has protein sequestering activity [GO_REF:0000008, PMID 23707952]
- Brap has ubiquitin protein ligase activity [GO_REF:0000008]
Other statements:
- Brap (located in cytoplasm) [GO_REF:0000008]
- Brap (part of ubiquitin ligase complex) [GO_REF:0000008]